MNXR187825: valine N-monooxygenase

Reaction: (E)-2-methylpropanal oxime (MNXM1368666) + CO2 (MNXM13) + 2 Flavin (MNXM729101) + 3 H2O (WATER) = L-valine (MNXM199) + 2 Reduced flavin (MNXM728242) + 2 O2 (MNXM735438)
Not balanced or not checked.
Compounds:
- (E)-2-methylpropanal oxime (MNXM1368666; chebi:61143), C4H9NO, charge 0, SMILES CC(C)/C=N/O
- CO2 (MNXM13; chebi:16526), CO2, charge 0, SMILES O=C=O
- Flavin (MNXM729101; seedM:cpd11630), C12H9N4O2*, charge 0, SMILES [*]N1C2=CC(C)=C(C)C=C2N=C2C(=O)NC(=O)N=C21
- H2O (WATER; mnx:WATER), H2O, charge 0, SMILES [H]O[H]
- L-valine (MNXM199; chebi:57762), C5H11NO2, charge 0, SMILES CC(C)[C@H]([NH3+])C(=O)[O-]
- Reduced flavin (MNXM728242; seedM:cpd21035), C12H11N4O2*, charge 0, SMILES [*]N1C2=CC(C)=C(C)C=C2NC2C(=O)NC(=O)N=C21
- O2 (MNXM735438; chebi:15379), O2, charge 0, SMILES O=O
EC numbers: 1.14.14.38 (valine N-monooxygenase)

The same reaction in each source database:
- ModelSEED rxn48125: 2 O2 + L-Valine + 2 Reduced flavin = 3 H2O + CO2 + 2 H+ + Isobutyraldehyde oxime + 2 Flavin
